Pathway figure: Cilia and ciliary signaling contribute to therapeutic resistance
Paper: Primary cilia and cancer: a tale of many faces. Rebecca Collinson, et al. Oncogene. 2025 Apr 29;44(21). PMC12095056, F4
Text mining of the figure suggests these Homo sapiens genes: BCL2, CFLAR, SOX2, NANOG, ABCB1, ABCG2, ATM, ATR

Caption: Ciliary Hh signaling promotes the transcription of genes associated with therapeutic resistance, including those promoting survival, stem cell behavior, and drug efflux. Ciliogenesis-promoting pathways, such as activation of the DNA damage response upon chemotherapeutic treatment, enhance ciliary signaling and consequently drive resistance. Created with BioRender.com
